Fatty Acids, Omega-3
Homo sapiens, Comparative Toxicogenomics Database, MeSH D015525

Fatty Acids, Omega-3 results in increased expression of mRNA:
- CD84, DUSP2, EBI3, HS3ST1, ITGB4, PHKG1, PSMD11, PUF60, RO60, SDC4, SLC1A6, SLC26A4, URB1, VTI1B (PMID 16823509)
- CXCL8, TP53 (PMID 39613235)

Fatty Acids, Omega-3 results in decreased expression of mRNA:
- ALG3, ATP8A1, BTN3A1, CPB2, DGKE, GARS1, GJC1, IL1RAP, KIF4A, MSLN, NUDCD3, PCDH1, SOAT1 (PMID 16823509)
- BCL2 (PMID 39613235)

Fatty Acids, Omega-3 affects the activity of protein:
- AHR (PMID 20435334)

Fatty Acids, Omega-3 results in decreased expression of protein:
- VCAM1 (PMID 8970622)

Fatty Acids, Omega-3 results in decreased secretion of protein:
- VEGFA (PMID 16043214)

Interactions in context:
- [Cytarabine co-treated with Fatty Acids, Omega-3] results in decreased expression of BCL2 mRNA (PMID 39613235)
- [Cytarabine co-treated with [Fatty Acids, Omega-3 results in increased abundance of [Eicosapentaenoic Acid co-treated with Docosahexaenoic Acids]]] results in decreased expression of BCL2 mRNA (PMID 39613235)
- [Cytarabine co-treated with [[ferric ammonium citrate results in increased abundance of Iron] co-treated with [Fatty Acids, Omega-3 results in increased abundance of [Eicosapentaenoic Acid co-treated with Docosahexaenoic Acids]]]] results in decreased expression of BCL2 mRNA (PMID 39613235)
- [Fatty Acids, Omega-3 results in increased abundance of [Eicosapentaenoic Acid co-treated with Docosahexaenoic Acids]] which results in decreased expression of BCL2 mRNA (PMID 39613235)
- [[ferric ammonium citrate results in increased abundance of Iron] co-treated with [Fatty Acids, Omega-3 results in increased abundance of [Eicosapentaenoic Acid co-treated with Docosahexaenoic Acids]]] results in decreased expression of BCL2 mRNA (PMID 39613235)
- CCND1 gene SNP affects the susceptibility to Fatty Acids, Omega-3 (PMID 15845652)
- [Cytarabine co-treated with [Fatty Acids, Omega-3 results in increased abundance of [Eicosapentaenoic Acid co-treated with Docosahexaenoic Acids]]] results in increased expression of CXCL8 mRNA (PMID 39613235)
- [Cytarabine co-treated with Fatty Acids, Omega-3] results in increased expression of CXCL8 mRNA (PMID 39613235)
- [Cytarabine co-treated with [[ferric ammonium citrate results in increased abundance of Iron] co-treated with [Fatty Acids, Omega-3 results in increased abundance of [Eicosapentaenoic Acid co-treated with Docosahexaenoic Acids]]]] results in increased expression of CXCL8 mRNA (PMID 39613235)
- [Fatty Acids, Omega-3 results in increased abundance of [Eicosapentaenoic Acid co-treated with Docosahexaenoic Acids]] which results in increased expression of CXCL8 mRNA (PMID 39613235)
- [[ferric ammonium citrate results in increased abundance of Iron] co-treated with [Fatty Acids, Omega-3 results in increased abundance of [Eicosapentaenoic Acid co-treated with Docosahexaenoic Acids]]] results in increased expression of CXCL8 mRNA (PMID 39613235)
- GSTM1 gene polymorphism affects the susceptibility to Fatty Acids, Omega-3 (PMID 15256483)
- GSTP1 gene polymorphism affects the susceptibility to Fatty Acids, Omega-3 (PMID 15256483)
- [Cytarabine co-treated with [Fatty Acids, Omega-3 results in increased abundance of [Eicosapentaenoic Acid co-treated with Docosahexaenoic Acids]]] results in increased expression of TP53 mRNA (PMID 39613235)
- [Cytarabine co-treated with Fatty Acids, Omega-3] results in increased expression of TP53 mRNA (PMID 39613235)
- [Cytarabine co-treated with [[ferric ammonium citrate results in increased abundance of Iron] co-treated with [Fatty Acids, Omega-3 results in increased abundance of [Eicosapentaenoic Acid co-treated with Docosahexaenoic Acids]]]] results in increased expression of TP53 mRNA (PMID 39613235)
- [Fatty Acids, Omega-3 results in increased abundance of [Eicosapentaenoic Acid co-treated with Docosahexaenoic Acids]] which results in increased expression of TP53 mRNA (PMID 39613235)
- [[ferric ammonium citrate results in increased abundance of Iron] co-treated with [Fatty Acids, Omega-3 results in increased abundance of [Eicosapentaenoic Acid co-treated with Docosahexaenoic Acids]]] results in increased expression of TP53 mRNA (PMID 39613235)
- TP53 protein affects the susceptibility to Fatty Acids, Omega-3 (PMID 16043214)

Effects on cell and tissue processes:
- [[[Fatty Acids, Omega-3 results in increased abundance of [Eicosapentaenoic Acid co-treated with Docosahexaenoic Acids]] co-treated with [ferric ammonium citrate results in increased abundance of Iron]] co-treated with Cytarabine] results in increased apoptotic process, in B-Lymphocytes, Cell Line, Tumor (PMID 39613235)
- [[Fatty Acids, Omega-3 results in increased abundance of [Eicosapentaenoic Acid co-treated with Docosahexaenoic Acids]] co-treated with [ferric ammonium citrate results in increased abundance of Iron]] results in increased apoptotic process, in B-Lymphocytes, Cell Line, Tumor (PMID 39613235)
- [[Fatty Acids, Omega-3 results in increased abundance of [Eicosapentaenoic Acid co-treated with Docosahexaenoic Acids]] which co-treated with Cytarabine] results in increased apoptotic process, in B-Lymphocytes, Cell Line, Tumor (PMID 39613235)
- [Fatty Acids, Omega-3 results in increased abundance of [Eicosapentaenoic Acid co-treated with Docosahexaenoic Acids]] which results in increased apoptotic process, in B-Lymphocytes, Cell Line, Tumor (PMID 39613235)
- Fatty Acids, Omega-3 results in increased apoptotic process, in B-Lymphocytes, Cell Line, Tumor (PMID 39613235)
- [Cytarabine co-treated with Fatty Acids, Omega-3] results in decreased cellular metabolic process, in B-Lymphocytes, Cell Line, Tumor (PMID 39613235)
- [Cytarabine co-treated with [Fatty Acids, Omega-3 results in increased abundance of [Eicosapentaenoic Acid co-treated with Docosahexaenoic Acids]]] results in decreased cellular metabolic process, in B-Lymphocytes, Cell Line, Tumor (PMID 39613235)
- [Cytarabine co-treated with [[ferric ammonium citrate results in increased abundance of Iron] co-treated with [Fatty Acids, Omega-3 results in increased abundance of [Eicosapentaenoic Acid co-treated with Docosahexaenoic Acids]]]] results in decreased cellular metabolic process, in B-Lymphocytes, Cell Line, Tumor (PMID 39613235)
- Fatty Acids, Omega-3 results in decreased cellular metabolic process, in B-Lymphocytes, Cell Line, Tumor (PMID 39613235)
- [Fatty Acids, Omega-3 results in increased abundance of [Eicosapentaenoic Acid co-treated with Docosahexaenoic Acids]] which results in decreased cellular metabolic process, in B-Lymphocytes, Cell Line, Tumor (PMID 39613235)
- [[ferric ammonium citrate results in increased abundance of Iron] co-treated with [Fatty Acids, Omega-3 results in increased abundance of [Eicosapentaenoic Acid co-treated with Docosahexaenoic Acids]]] results in decreased cellular metabolic process, in B-Lymphocytes, Cell Line, Tumor (PMID 39613235)
- [[ferric ammonium citrate results in increased abundance of Iron] which co-treated with Fatty Acids, Omega-3] results in decreased cellular metabolic process, in B-Lymphocytes, Cell Line, Tumor (PMID 39613235)
- [Fatty Acids, Omega-3 co-treated with Cytarabine] results in increased detection of oxidative stress, in B-Lymphocytes, Cell Line, Tumor (PMID 39613235)
- [[Fatty Acids, Omega-3 co-treated with Cytarabine] results in increased detection of oxidative stress] which results in increased abundance of Reactive Oxygen Species, in B-Lymphocytes, Cell Line, Tumor (PMID 39613235)
- [[[Fatty Acids, Omega-3 results in increased abundance of [Eicosapentaenoic Acid co-treated with Docosahexaenoic Acids]] co-treated with [ferric ammonium citrate results in increased abundance of Iron]] co-treated with Cytarabine] results in increased detection of oxidative stress, in B-Lymphocytes, Cell Line, Tumor (PMID 39613235)
- [[[[Fatty Acids, Omega-3 results in increased abundance of [Eicosapentaenoic Acid co-treated with Docosahexaenoic Acids]] co-treated with [ferric ammonium citrate results in increased abundance of Iron]] co-treated with Cytarabine] results in increased detection of oxidative stress] which results in increased abundance of Malondialdehyde, in B-Lymphocytes, Cell Line, Tumor (PMID 39613235)
- [[[[Fatty Acids, Omega-3 results in increased abundance of [Eicosapentaenoic Acid co-treated with Docosahexaenoic Acids]] co-treated with [ferric ammonium citrate results in increased abundance of Iron]] co-treated with Cytarabine] results in increased detection of oxidative stress] which results in increased abundance of Reactive Oxygen Species, in B-Lymphocytes, Cell Line, Tumor (PMID 39613235)
- [[Fatty Acids, Omega-3 results in increased abundance of [Eicosapentaenoic Acid co-treated with Docosahexaenoic Acids]] co-treated with [ferric ammonium citrate results in increased abundance of Iron]] results in increased detection of oxidative stress, in B-Lymphocytes, Cell Line, Tumor (PMID 39613235)
- [[[Fatty Acids, Omega-3 results in increased abundance of [Eicosapentaenoic Acid co-treated with Docosahexaenoic Acids]] co-treated with [ferric ammonium citrate results in increased abundance of Iron]] results in increased detection of oxidative stress] which results in increased abundance of Reactive Oxygen Species, in B-Lymphocytes, Cell Line, Tumor (PMID 39613235)
- [[Fatty Acids, Omega-3 results in increased abundance of [Eicosapentaenoic Acid co-treated with Docosahexaenoic Acids]] which co-treated with Cytarabine] results in increased detection of oxidative stress, in B-Lymphocytes, Cell Line, Tumor (PMID 39613235)
- [[[Fatty Acids, Omega-3 results in increased abundance of [Eicosapentaenoic Acid co-treated with Docosahexaenoic Acids]] which co-treated with Cytarabine] results in increased detection of oxidative stress] which results in increased abundance of Reactive Oxygen Species, in B-Lymphocytes, Cell Line, Tumor (PMID 39613235)
- Fatty Acids, Omega-3 results in increased detection of oxidative stress, in B-Lymphocytes, Cell Line, Tumor (PMID 39613235)
- [Fatty Acids, Omega-3 results in increased detection of oxidative stress] which results in increased abundance of Reactive Oxygen Species, in B-Lymphocytes, Cell Line, Tumor (PMID 39613235)
- [[ferric ammonium citrate results in increased abundance of Iron] which co-treated with Fatty Acids, Omega-3] results in increased detection of oxidative stress, in B-Lymphocytes, Cell Line, Tumor (PMID 39613235)
- [[[ferric ammonium citrate results in increased abundance of Iron] which co-treated with Fatty Acids, Omega-3] results in increased detection of oxidative stress] which results in increased abundance of Reactive Oxygen Species, in B-Lymphocytes, Cell Line, Tumor (PMID 39613235)
- Fatty Acids, Omega-3 affects the reaction [[Methylmercury Compounds results in increased abundance of Mercury] which affects humoral immune response mediated by circulating immunoglobulin], in Plasma, Immune Sera (PMID 32007747)
- Fatty Acids, Omega-3 affects the reaction [[[Methylmercury Compounds results in increased abundance of Mercury] which results in decreased interleukin-10 production] which results in decreased secretion of IL10 protein], in Serum (PMID 32007747)
- Fatty Acids, Omega-3 affects the reaction [[[Methylmercury Compounds results in increased abundance of Mercury] which results in decreased interleukin-6 production] which results in decreased secretion of IL6 protein], in Serum (PMID 32007747)
- [Cytarabine co-treated with [Fatty Acids, Omega-3 results in increased abundance of [Eicosapentaenoic Acid co-treated with Docosahexaenoic Acids]]] results in increased lactate dehydrogenase activity, in B-Lymphocytes, Cell Line, Tumor, Extracellular Fluid (PMID 39613235)
- [Cytarabine co-treated with Fatty Acids, Omega-3] results in increased lactate dehydrogenase activity, in B-Lymphocytes, Cell Line, Tumor, Extracellular Fluid (PMID 39613235)
- [Cytarabine co-treated with [[ferric ammonium citrate results in increased abundance of Iron] co-treated with [Fatty Acids, Omega-3 results in increased abundance of [Eicosapentaenoic Acid co-treated with Docosahexaenoic Acids]]]] results in increased lactate dehydrogenase activity, in B-Lymphocytes, Cell Line, Tumor, Extracellular Fluid (PMID 39613235)
- [Fatty Acids, Omega-3 results in increased abundance of [Eicosapentaenoic Acid co-treated with Docosahexaenoic Acids]] which results in increased lactate dehydrogenase activity, in B-Lymphocytes, Cell Line, Tumor, Extracellular Fluid (PMID 39613235)
- Fatty Acids, Omega-3 results in increased lactate dehydrogenase activity, in B-Lymphocytes, Cell Line, Tumor, Extracellular Fluid (PMID 39613235)
- [[ferric ammonium citrate results in increased abundance of Iron] co-treated with [Fatty Acids, Omega-3 results in increased abundance of [Eicosapentaenoic Acid co-treated with Docosahexaenoic Acids]]] results in increased lactate dehydrogenase activity, in B-Lymphocytes, Cell Line, Tumor, Extracellular Fluid (PMID 39613235)
- [[ferric ammonium citrate results in increased abundance of Iron] which co-treated with Fatty Acids, Omega-3] results in increased lactate dehydrogenase activity, in B-Lymphocytes, Cell Line, Tumor, Extracellular Fluid (PMID 39613235)
- Fatty Acids, Omega-3 affects mitotic cell cycle process, in B-Lymphocytes, Cell Line, Tumor (PMID 39613235)
- [Fatty Acids, Omega-3 affects mitotic cell cycle process] which results in increased mitotic G1 phase, in B-Lymphocytes, Cell Line, Tumor (PMID 39613235)
- [[[Fatty Acids, Omega-3 results in increased abundance of [Eicosapentaenoic Acid co-treated with Docosahexaenoic Acids]] co-treated with [ferric ammonium citrate results in increased abundance of Iron]] co-treated with Cytarabine] affects mitotic cell cycle process, in B-Lymphocytes, Cell Line, Tumor (PMID 39613235)
- [[[[Fatty Acids, Omega-3 results in increased abundance of [Eicosapentaenoic Acid co-treated with Docosahexaenoic Acids]] co-treated with [ferric ammonium citrate results in increased abundance of Iron]] co-treated with Cytarabine] affects mitotic cell cycle process] which results in increased mitotic G1 phase, in B-Lymphocytes, Cell Line, Tumor (PMID 39613235)
- [Fatty Acids, Omega-3 results in increased abundance of [Eicosapentaenoic Acid co-treated with Docosahexaenoic Acids]] which affects mitotic cell cycle process, in B-Lymphocytes, Cell Line, Tumor (PMID 39613235)
- [[Fatty Acids, Omega-3 results in increased abundance of [Eicosapentaenoic Acid co-treated with Docosahexaenoic Acids]] which affects mitotic cell cycle process] which results in increased mitotic G1 phase, in B-Lymphocytes, Cell Line, Tumor (PMID 39613235)
- Fatty Acids, Omega-3 results in decreased response to oxidative stress, in Plasma (PMID 14559317)
- Fatty Acids, Omega-3 affects the reaction [[[Methylmercury Compounds results in increased abundance of Mercury] which results in decreased tumor necrosis factor production] which results in decreased secretion of TNF protein], in Serum (PMID 32007747)
- Fatty Acids, Omega-3 affects the reaction [[[Methylmercury Compounds results in increased abundance of Mercury] which results in decreased type II interferon production] which results in decreased secretion of IFNG protein], in Serum (PMID 32007747)
